PTN: innate immunity interactions
Curated in InnateDB. Organism: Homo sapiens.

- GSTP1 physically associates with PTN (physical association; GSTP1 DNA). two hybrid, PMID 16169070